# PIAS4 (protein inhibitor of activated STAT 4)

Organism: Homo sapiens
Source: TRRUST v2
Content: regulatory links found by sentence-based text mining and checked by hand

Repressed targets (1):
- MUC1 (mucin 1, cell surface associated): PMID 17717071

Targets, direction not stated (1):
- VDR (vitamin D receptor): PMID 22564762
